BEST1 (Homo sapiens): relations recorded in Comparative Toxicogenomics Database
Gene-to-gene relations here were derived automatically, often by joining two papers through a shared chemical. They need not mean that one gene acts on the other.

BEST1 has its expression controlled by INS [PMID 28628672].
BEST1 is affected by 3-isobutyl-1-methyl-7H-xanthine [PMID 28628672]; 4,4'-sulfonyldiphenol [PMID 28628672]; 5-aza-2'-deoxycytidine [PMID 23300844]; Ca ++ [PMID 19828819, 25573456]; N(alpha)-methyl-L-tryptophan [PMID 31054353]; acrolein [PMID 32699268]; acrylamide [PMID 28959563, 32763439]; aflatoxin B1 [PMID 27153756]; all-trans-retinoic acid [PMID 33167477]; alpha-pinene [PMID 32699268]; amosite asbestos [PMID 29626692]; aristolochic acid A [PMID 33212167]; benzo[a]pyrene [PMID 27901495, 30157460]; bisphenol A [PMID 28628672, 32387340]; cadmium atom [PMID 35301059]; cisplatin [PMID 23300844]; coumarin [PMID 35688186]; crocidolite asbestos [PMID 29626692]; dexamethasone [PMID 28628672]; indometacin [PMID 28628672]; ozone [PMID 32699268, 35430440]; perfluorooctanoic acid [PMID 36326898]; prothioconazole [PMID 35048155]; silicon dioxide [PMID 25895662]; sodium arsenite [PMID 29301061, 34032870, 37682722].
BEST1 is affected by sodium dichromate [PMID 17685462]; sunitinib [PMID 31533062]; thapsigargin [PMID 22378314]; tunicamycin [PMID 22378314, 29453283]; volatile organic compound [PMID 32699268].